Guanosine
organism not stated, Comparative Toxicogenomics Database, MeSH D006151

Interactions in context:
- PNP protein results in increased cleavage of Guanosine (PMID 12730608)

Effects on cell and tissue processes:
- Guanosine inhibits the reaction [Mycophenolic Acid inhibits the reaction [[IL2 protein co-treated with IL15 protein] results in increased cell population proliferation]], in Killer Cells, Natural, Cells, Cultured (PMID 20736080)
